Breast Cancer-Stromal Interactions: Adipose-Derived Stromal/Stem Cell Age and Cancer Subtype Mediated Remodeling
Breast Cancer-Stromal Interactions: Adipose-Derived Stromal/Stem Cell Age and Cancer Subtype Mediated Remodeling. Katie M. Hamel, et al. Stem Cells Dev.  October 2022;31(19-20):604-620. PMC9595652, F7

Young ER-α+ breast tumor stroma exhibits significant differences in specific matrix components and immune cell types. Young tumor stroma (<45 years old) revealed significantly higher levels of matrix components (fibronectin, integrin α and β, collagen III, collagen V, collagen VI, collagen VII, and laminins A, B, and C) and immune cell types (CD8+ T cells and TH2 cells) (*P < 0.05). Aged tumor stroma (>65 years old) revealed a significantly higher M2 macrophage infiltrate (*P < 0.05) compared to young stroma. The young and aged tumor stroma exhibit comparable numbers for MSC and adipocyte infiltrate; however, young MSCs may exhibit a greater potency and stimulate a rapid estrogen signaling pathway through cytokine and growth factor secretions. The activation of ER-α through ser-167 phosphorylation by another signaling pathway may be an underlying factor for the increased ER-α signaling and increased proliferation observed in MCF-7 cells stimulated with young CM compared to those stimulated with aged CM. Created with Biorender.com
